Amphotericin B Action Pathway (SMP0125113, PW126651)

Organism: Homo sapiens
Category: Metabolite Pathway / Drug Action

Compounds and other labels in the diagram:
Amphotericin B; Ergosterol

Summary:
Amphotericin B is an anti-fungal drug that is injected intravenously and travels to the target cell through the blood where it is transported into the cell so it can target the fungal cells. It is most effective against candida albicans, but still somewhat effective against other fungal species. This drug has no effect on bacteria, rickettsiae, and viruses. It is used to treat fungal infections in Neutropenic patients, cryptococcal meningitis in HIV infection, fungal infections, and leishmaniasis. It has shown high activity in vitro, but mechanisms in the body are more unknown. Amphotericin B, unlike other anti-fungal drugs, does not target Lanosterol 14-alpha demethylase or the synthesis of ergosterol. Instead it targets Ergosterol itself by binding to it in the cell membrane. This binding creates a transmembrane channel that increases membrane permeability which causes intracellular components to leak out of the cell. Eventually the binding of ergosterol causes a loss in membrane integrity which ergosterol maintains and the cell dies. Ergosterol is also required to synthesize new membranes so the fungal cell cannot make new fungal cells.

References:
PMID 29126136